EC 1.1.1.362: aklaviketone reductase

Reaction catalysed:
- aklavinone + NADP(+) = aklaviketone + NADPH + 2 H(+)
Comments:
- The enzyme is involved in the synthesis of the aklavinone aglycone, a common precursor for several anthracycline antibiotics including aclacinomycins, daunorubicin and doxorubicin.
- The enzyme from the Gram-negative bacterium Streptomyces sp. C5 produces daunomycin.
Class: Oxidoreductases (EC 1.-.-.-) > Acting on the CH-OH group of donors (EC 1.1.-.-) > With NAD(+) or NADP(+) as acceptor (EC 1.1.1.-)
Rhea reactions: aklavinone + NADP(+) = aklaviketone + NADPH + 2 H(+) (RHEA:37411)
Pathways recorded on its proteins:
- Antibiotic biosynthesis; daunorubicin biosynthesis (1)
- Antibiotic biosynthesis; carminomycin biosynthesis (1)
- Antibiotic biosynthesis; rhodomycin biosynthesis (1)
- Antibiotic biosynthesis; aclacinomycin biosynthesis (1)

Swiss-Prot proteins (1 in 1 organisms):
- Streptomyces sp. (strain C5): dauE (Q53882)
